Curated chemical-gene interactions, Comparative Toxicogenomics Database
Organism: Culex pipiens

Interactions in context:
- the compound promotes the reaction [MET protein binds to CYC protein] (PMID 25624480)

Compound: pyriproxyfen (MeSH C055613)
